So-called PI3-K/Akt/mTOR survival pathway
Killing Me Softly—Future Challenges in Apoptosis Research. Mike-Andrew Westhoff, et al. Int J Mol Sci. 2014 Mar;15(3):3746-3767. PMC3975365, F3

The so-called PI3-K/Akt/mTOR survival pathway. The complex signaling cascades initiated by the near-apical PI3-K are usually referred to as the PI3-K/Akt/mTOR survival pathway. Shown here is a highly simplified diagram of the non-controversial interactions that have been described in the literature, with particular emphasis on the potential therapeutic targets within this signaling complex, PI3-K, mTOR, Akt and DNA-PK, while the pro-apoptic molecules that can be blocked by activation of the PI3-K/Akt/mTOR pathway are highlighted in green. Of interest are two particular aspects: (1) The complexity of interactions which—depending on cellular context, outside influences and time points investigated—can lead, in extreme cases, to diametrically opposite outcomes. For the sake of clarity the interaction and crosstalk with other equally complex signaling cascades, most notably MAP kinase signaling [], is not shown; (2) While cellular survival is indisputably a key aspect regulated by PI3-K, other cellular aspects of equal interest to cancer research are also affected by PI3-K signaling, such as motility, metabolism, cell cycle progression and DNA damage repair (underscored). Considering both of these points it becomes apparent that effective modulation of this cascade in order to enhance therapeutic efficacy cannot be simply reduced to a strong, prolonged inhibition of the most apical proteins.

Automatic matches of the figure's words to Homo sapiens gene names (unchecked): PDK1, PTEN, TSC1, RHEB, TSC2, RAC1, MTOR, MDM2, BAX, BAD, C9, MYT1, XIAP, XRCC4
Automatic matches of the figure's words to Mus musculus gene names (unchecked): Pdk1, Pten, Tsc1, Rheb, Tsc2, Rac1, Mtor, Mdm2, Bax, Bad, C9, Myt1, Xiap, Xrcc4, Myc
